Regulated entity: TRAF7
Type: protein
Organism: Homo sapiens
Identifier: Q6Q0C0
Protein name: E3 ubiquitin-protein ligase TRAF7

Curated causal relations that act on it:
1. Ub:E2 (complex: E2 conjugating enzyme, Ubiquitin) up-regulates the activity of TRAF7 by ubiquitination.
  Evidence (PMID 34199813; Homo sapiens): The ubiquitination process is mediated sequentially by three classes of enzymes consisting of a Ub-activating enzyme E1, a Ub-conjugating enzyme E2, and a Ub ligase E3. Ub is first activated by E1 in an adenosine 5′-triphosphate (ATP)-dependent manner t